CDP-diacylglycerol degradation in Escherichia coli O45:K1 (strain S88 / ExPEC)

Class: Phospholipid metabolism

Sub-pathway: phosphatidate from CDP-diacylglycerol
Step 1 of 1: CDP-diacylglycerol pyrophosphatase, gene cdh (ECS88_4368), UniProt B7MI50, EC 3.6.1.26
  a CDP-1,2-diacyl-sn-glycerol + H2O = a 1,2-diacyl-sn-glycero-3-phosphate + CMP + 2 H(+) [RHEA:15221]
  Location: Cell inner membrane; Single-pass membrane protein
  Evidence for the pathway: by sequence model
